URI complex (Unconventional prefoldin RPB5 Interactor)
Homo sapiens, CORUM

The URI complex participates in the regulation of nutrient-sensitive, TOR-dependent transcription programs. Three other subunits of the complex were found in the analysis, which have not been further characterized: p42, p40, p10.At the time of annotation, the additional member PFD4-related protein of the protein complex was not found in the UniProt database.

Synonyms: Prefoldin-like complex
Functions: regulation of DNA-templated transcription; response to starvation; phosphatidylinositol-mediated signaling; regulation of RNA biosynthetic process
Purification: anti bait coimmunoprecipitation; molecular sieving
Reference: PMID 14615539

Subunits (9):
- CUL1 (cullin 1): Cullin-1
- PFDN2 (prefoldin subunit 2): Prefoldin subunit 2
- POLR2E (RNA polymerase II, I and III subunit E): DNA-directed RNA polymerases I, II, and III subunit RPABC1
- RUVBL1 (RuvB like AAA ATPase 1): RuvB-like 1
- RUVBL2 (RuvB like AAA ATPase 2): RuvB-like 2
- SKP1 (S-phase kinase associated protein 1): S-phase kinase-associated protein 1
- SKP2 (S-phase kinase associated protein 2): S-phase kinase-associated protein 2
- STAP1 (signal transducing adaptor family member 1): Signal-transducing adaptor protein 1
- URI1 (URI1 prefoldin like chaperone): Unconventional prefoldin RPB5 interactor 1
